glycerol degradation V

Organism: Escherichia coli K-12 MG1655
Source: EcoCyc 27.1

Reactions in order:
1. glycerol + NAD+ <=> dihydroxyacetone + NADH + H+ (EC 1.1.1.6; GLYCDEH-RXN)
   enzyme: glycerol dehydrogenase, encoded by gldA (b3945); activated by K+, Rb+, ammonium; inhibited by N-ethylmaleimide, o-phenanthroline, Cu2+, 8-hydroxyquinoline, Ca2+; Km dihydroxyacetone 1000 µM, glycerol 1400 µM; evidence: experimental, PMID 197059, 40950, 6183251. Note: The optimal pH for the oxidation of glycerol is 9.5-10, while the optimum pH of the reverse reaction, reduction of dihydroxyacetone, is 5.5-6 [PMID 40950].  Enzyme activity with isobutanal as the substrate is NADPH-dependent [PMID 25108218].  The enzyme was first partially purified from E. coli strain ECFS [PMID 13069498].
2. dihydroxyacetone + phosphoenolpyruvate => glycerone phosphate + pyruvate (EC 2.7.1.121; 2.7.1.121-RXN)
   enzyme: dihydroxyacetone kinase, encoded by dhaM (b1198) + dhaL (b1199) + dhaK (b1200); Km dihydroxyacetone 45 µM, dihydroxyacetone 6 µM; kcat dihydroxyacetone 2.8 /s, dihydroxyacetone 4.83333 /s; evidence: experimental, PMID 11350937, 15476397, 6368745, 21209328. Note: Kd, Km and Kcat values for a variety of substrates have been measured [PMID 15476397].

Genes (4): gldA, dhaM, dhaL, dhaK

Identifier: GLYCEROLMETAB-PWY
Pathway class: Glycerol Degradation
Linked pathways: glycerone phosphate -> glycolysis I (from glucose 6-phosphate); glycerol -> glycerol [out] <=> glycerol [in]
Evidence: experimental
References: PMID 19189409, 21858785, 24584248, 6361270, 6368745

Summary:
Glycerol dissimilation in E. coli is usually initiated by the ATP-dependent glycerol kinase (GlpK), which phosphorylates glycerol to glycerol-3-phosphate; see glycerol degradation I. However, upon inactivation of GlpK, it may be replaced by the NAD+-linked dehydrogenase GldA [PMID 197059]. 

E. coli is able to utilize dihydroxyacetone as the sole source of carbon and energy [PMID 6368745]. However, wild-type expression of gldA appears to be insufficient to enable growth on glycerol in the absence of GlpK [PMID 197059].
